Nitrous oxide (JP19/USP)
KEGG drug D00102

[Properties]
  Formula: N2O
  Exact mass: 44.0011
  Mol weight: 44.01

[Efficacy]
  Anesthetic (inhalation)

[Class]
  Neuropsychiatric agent
  DG02030  Anesthetics
  DG02027  General anesthetics
  DG02028  Inhalational anaesthetics

[Products]
  NITROUS OXIDE (AGL Welding Supply), NITROUS OXIDE (AGP LLC), NITROUS OXIDE (AIRGAS USA), NITROUS OXIDE (Aero All Gas Company), NITROUS OXIDE (Air Source Industries), NITROUS OXIDE (Airtec Gases), NITROUS OXIDE (American Welding & Gas), NITROUS OXIDE (Analgesic Services), NITROUS OXIDE (Badger Welding Supplies), NITROUS OXIDE (Central Welding Supply Company), NITROUS OXIDE (Corrigan Propane LLC dba Blue Water Industrial Products), NITROUS OXIDE (Crumpton Welding Supply & Equipment), NITROUS OXIDE (DJB Gas Services), NITROUS OXIDE (DuPuy Oxygen & Supply Company), NITROUS OXIDE (FULLERTON WELDING SUPPLY), NITROUS OXIDE (General Air Service & Supply), NITROUS OXIDE (General Welding Supply Corp.), NITROUS OXIDE (Helget Gas Products), NITROUS OXIDE (Holston Gases), NITROUS OXIDE (ILMO Products Company), NITROUS OXIDE (Keen Compressed Gas), NITROUS OXIDE (Lessors), NITROUS OXIDE (Linde Gas & Equipment), NITROUS OXIDE (MAVERICK OXYGEN & RESPIRATORY EQUIPMENT), NITROUS OXIDE (MEDICAL-TECHNICAL GASES), NITROUS OXIDE (MITCHELL WELDING SUPPLY DBA Meritus Texas), NITROUS OXIDE (Machine & Welding Supply Company dba Arc3 Gases South), NITROUS OXIDE (Matheson Tri-Gas), NITROUS OXIDE (Metro Welding Supply Corporation), NITROUS OXIDE (NEXAIR), NITROUS OXIDE (Nitrous Oxide of Canada), NITROUS OXIDE (Nitrous Oxide), NITROUS OXIDE (Norco), NITROUS OXIDE (Oxarc), NITROUS OXIDE (Quality Air Products), NITROUS OXIDE (Red Ball Oxygen), NITROUS OXIDE (Roberts Oxygen Company), NITROUS OXIDE (Roberts Oxygen Company), NITROUS OXIDE (Spectrum Gas Products), NITROUS OXIDE (United States Welding), NITROUS OXIDE (Volunteer Welding Supply), NITROUS OXIDE (WELSCO), NITROUS OXIDE (WSM SUPPLIER LLC.), NITROUS OXIDE (Westair Gases & Equipment), NITROUS OXIDE OXYGEN MIX (Roberts Oxygen Company)

[Classification]
  Anatomical Therapeutic Chemical (ATC) classification > N NERVOUS SYSTEM > N01 ANESTHETICS > N01A ANESTHETICS, GENERAL > N01AX Other general anesthetics > N01AX13 Nitrous oxide
  Therapeutic category of drugs in Japan > 1  Agents affecting nervous system and sensory organs > 11  Agents affecting central nervous system > 111  General anesthetics > 1116  Nitrous oxides
  Drug groups > Neuropsychiatric agent > DG02030  Anesthetics > DG02027  General anesthetics > DG02028  Inhalational anaesthetics
  Drugs listed in the Japanese Pharmacopoeia > Chemicals

[Comment]
  Same as: C00887
  Therapeutic category: 1116
  ATC code: N01AX13
  Product: D00102<JP/US>

[Cross-references]
  CAS: 10024-97-2
  PubChem: 7847170
  ChEBI: 17045
  PDB-CCD: N2O[PDBj]
  LigandBox: D00102
  NIKKAJI: J98.245H
